LAMB2
Type: protein
Organism: Homo sapiens
Identifier: P55268
Protein name: Laminin subunit beta-2

Curated causal relations that act on it:
1. HOXC10 (Homeobox protein Hox-C10) increases the expression of LAMB2 by transcriptional regulation.
  Evidence (PMID 10835276; Chlorocebus aethiops, COS-7 cell): The specificity of binding of these two proteins to the Lamin B2 origin is confirmed by both band-shift and in vitro footprinting assays. In addition, the ability of HOXC10 and HOXC13 to increase the activity of a promoter containing the 74 bp sequence, as assayed by CAT-assay experiments, demonstrates a direct interaction of these homeoproteins with the origin sequence in mammalian cells.
2. HOXC13 (Homeobox protein Hox-C13) increases the expression of LAMB2 by transcriptional regulation.
  Evidence (PMID 10835276; Chlorocebus aethiops, COS-7 cell): The specificity of binding of these two proteins to the Lamin B2 origin is confirmed by both band-shift and in vitro footprinting assays. In addition, the ability of HOXC10 and HOXC13 to increase the activity of a promoter containing the 74 bp sequence, as assayed by CAT-assay experiments, demonstrates a direct interaction of these homeoproteins with the origin sequence in mammalian cells.